RNY1P16 (Homo sapiens): relations recorded in Comparative Toxicogenomics Database

RNY1P16 is affected by methylparaben [PMID 31745603].